Pathway figure: Proposed schema of aberrant signal transduction mediated by the TSLPR heterodimer in CRLF2-overexpressing ALL
Paper: Understanding the Biology of CRLF2-Overexpressing Acute Lymphoblastic Leukemia. Sarah K. Tasian, et al. Crit Rev Oncog. ;16(0):13-24. PMC4404310, F1
Automatic matches of the figure's words to Homo sapiens gene names (unchecked): TSLP, MTOR, EIF4E

Caption: Proposed schema of aberrant signal transduction mediated by the TSLPR heterodimer in CRLF2-overexpressing ALL. JAK/STAT, PI3K, and possibly MAPK signaling networks are hyperactive. Targeting hyperactive signaling nodes with STIs (such as JAK, PI3K pathway, and MEK inhibitors) is a rational therapeutic strategy for preclinical and clinical testing.
